5-amino-4-chloro-2-(2',3'-dihydroxyphenyl)-3(2H)-pyridazinone 1',2'-oxidoreductase (decyclizing)
KEGG reaction R04602

Equation
5-Amino-4-chloro-2-(2,3-dihydroxyphenyl)-3(2H)-pyridazinone + Oxygen <=> 5-Amino-4-chloro-2-(5-hydroxymuconoyl)-3(2H)-pyridazinone

Compounds
Oxygen (C00007, O2)
5-Amino-4-chloro-2-(2,3-dihydroxyphenyl)-3(2H)-pyridazinone (C04798, C10H8ClN3O3)
5-Amino-4-chloro-2-(5-hydroxymuconoyl)-3(2H)-pyridazinone (C05155, C10H8ClN3O5)

Substrate-product pairs
5-Amino-4-chloro-2-(2,3-dihydroxyphenyl)-3(2H)-pyridazinone / 5-Amino-4-chloro-2-(5-hydroxymuconoyl)-3(2H)-pyridazinone (RC02505)

Enzymes
chloridazon-catechol dioxygenase (EC 1.13.11.36)

Cross-references
RHEA: 20452
